A drug

## Properties
Formula: C6476H10054N1718O2078S42
Exact mass: 146482.2136
Mol weight: 146572.19
Type: Peptide Monoclonal antibody
Sequence: (Heavy chain) QVQLVQSGAE VKKPGASVKV SCKASGFDIQ DTYMHWVKQR PGQGLEWMGR IDPASGHTKY DPKFQVRVTI TRDTSTSTVY LELSSLRSED TAVYYCARSG GLPDVWGQGT TVTVSSASTK GPSVFPLAPS SKSTSGGTAA LGCLVKDYFP EPVTVSWNSG ALTSGVHTFP AVLQSSGLYS LSSVVTVPSS SLGTQTYICN VNHKPSNTKV DKKVEPKSCD KTHTCPPCPA PEAAGGPSVF LFPPKPKDTL MISRTPEVTC VVVDVSHEDP EVKFNWYVDG VEVHNAKTKP REEQYNSTYR VVSVLTVLHQ DWLNGKEYKC KVSNKALAAP IEKTISKAKG QPREPQVYTL PPSRDELTKN QVSLTCLVKG FYPSDIAVEW ESNGQPENNY KTTPPVLDSD GSFFLYSKLT VDKSRWQQGN VFSCSVMHEA LHNHYTQKSL SLSPGK (Light chain) EIVLTQSPGT LSLSPGERAT LSCRASSSVS YMYWYQQKPG QAPRPLIYAT SNLASGIPDR FSGSGSGTDF TLTISRLEPE DFAVYYCQQW EGNPRTFGGG TKLEIKRTVA APSVFIFPPS DEQLKSGTAS VVCLLNNFYP REAKVQWKVD NALQSGNSQE SVTEQDSKDS TYSLSSTLTL SKADYEKHKV YACEVTHQGL SSPVTKSFNR GEC (Disulfide bridge: H22-H96, H143-H199, H219-L213, H225-H'225, H228-H'228, H260-H320, H366-H424, H'22-H'96, H'143-H'199, H'219-L'213, H'260-H'320, H'366-H'424, L23-L87, L133-L193, L'23-L'87, L'133-L'193)

## Efficacy
Anti-inflammatory

## Targets
TNFSF15

## Pathways of the targets
Cytokine-cytokine receptor interaction (hsa04060)

The drug described above: Tulisokibart (USAN/INN)
KEGG drug D12760

## Classification
Target-based classification of drugs > Cytokines and receptors > Cytokines > Tumor necrosis factors > TNFSF15

## Comment
Treatment of Crohn's disease, ulcerative colitis, and scleroderma-associated interstitial lung disease

## Cross-references
CAS: 2648504-55-4
PubChem: 497621173
